gentiodelphin biosynthesis

Organisms with evidence: Gentiana triflora, Perilla frutescens
Source: MetaCyc

Identifier: PWY-5307
Pathway class: Anthocyanin Biosynthesis
Part of: superpathway of anthocyanin biosynthesis (from delphinidin 3-O-glucoside)
Linked pathways: delphinidin-3-O-β-D-glucoside -> anthocyanin biosynthesis (delphinidin 3-O-glucoside)
Expected taxonomic range: Magnoliopsida
References: PMID 16385618, 9363752, 9881162, 12857844, 18375606, 10066805, 10846752

Summary:
General Background

Gentiodelphin, i.e. delphinidin 3-O-glucosyl-5-O-caffeoylglucoside-3'-O-caffeoylglucoside found in the genus Gentiana is a unusual stable anthocyanin conferring deep blue flower colors to this species [Goto82]. The stability of this compound has been proposed as an effect of the intramolecular stacking of acyl residues attached to the opposite sides of the A and B-ring sandwiching the corresponding anthocyanidin [Yoshida91]. The anthocyanidins are self-assembled into chiral supramolecular complexes that have been proposed to contribute to biological functions such as UV protection and specific color variations to attract insects for pollination [PMID 16385618].

Research on mono-deacyl derivatives of gentiodelphin, i.e. albireodelphin (acetylated in the A-ring 5-O-glucoside) and mono-deacylgentiodelphin (acytelated in the B-ring 3'-O-glucoside) revealed that the positioning of the caffeoyl residues is vital to stability and coloration of the anthocyanidin. The caffeoyl residue attached to the 3'-O-glucoside of the B-ring contributed more stability through intramolecular stacking and more color development to gentiodelphin than the caffeoyl residue on the A-ring [PMID 10846752].

About This Pathway

The first committed step in the gentiodelphin biosynthesis is the 5-O-glucosylation of delphinidin 3-O-glucoside. The enzyme has been characterized from Perilla frutescens [PMID 10066805] but the activity of the anthocyanin 5-O-glucosyltransferase (5-GT) has also been reported (unpublished results) in crude extracts of Gentiana triflora [PMID 9363752]. Anthocyanin 5-O-glucosyltransferase activity was reported from Gentiana triflora petal extracts, the cDNA cloned and recombinant expressed in Escherichia coli. The catalytic properties of the recombinant enzyme indicate delphinidin-3-O-β-D-glucoside as the preferred substrate and its in vivo activity was also confirmed in transgenic tobacco catalyzing the 5-O-glucosylation of the endogenous cyanidin-3-O-rutinoside yielding cyanidin-3-O-rutinoside-5-O-β-D-glucoside which is not occurring naturally in this plant [PMID 18375606].

The next steps that further decorate delphinidin 3,5-glucoside with caffeic acid and glucose are proposed to constitute a metabolic grid in the biosynthetic route towards gentiodelphin. Both possible routes, i.e. 3'-O-glucosylation followed by the aromatic 5-O-acylation or vice versa are displayed and thought to be present in Gentiana [PMID 9881162] [PMID 12857844]. The glucosyltransferases involved in the biosynthesis of gentiodelphin are highly position specific and follow a defined order which is the 3-O-glucosylation followed by the 5-O-glucosylation and the subsequent 3'-O-glucosylation of the delphinidin backbone [PMID 12857844]. Although the function of the anthocyanin 3'-O-glucosyltransferase characterized in Clitoria ternatea (compare ternatin C5 biosynthesis) [Kazuma04] is very similar to the 3'GT involved in the biosynthesis of gentiodelphin (this pathway) there are differences, i.e. substrate preference between those enzymes with regard to the occurrence of acyl groups in the anthocyanidin molecule.

The aromatic acylation with two caffeoyl residues also exhibits strict substrate specificity. The 5-aromatic acyltransferase [PMID 9363752] [PMID 9881162] can only acylate the 5-O-glucoside but not the 3, 7 or 3' positions of anthocyanins. This enzyme has been located to the cytosol of the outer epidermal cells of petals [PMID 9881162] which coincides with the location of the 3'-O-glucosyltransferase whose activity has been only found in petals but not in sepals of Gentiana triflora [PMID 12857844]. The aromatic 3'-acyltransferase shaping the final structure of gentiodelphin has not yet been identified and remains to be characterized.

Addendum

The final step in the gentiodelphin biosynthesis, i.e. the acetylation of the 3'-position of the B-ring has been described in an US patent [Tanaka11]. It has been published that anthocyanin 5-(6'''-hydroxycinnamoyltransferase) [PMID 9881162] characterized as a 5-acyltransferase is also able to acylate the 3'-position at the B-ring of anthocyanins but no further experimental results have been provided [Mizutani06].

Reactions in order:
1. UDP-α-D-glucose + delphinidin-3-O-β-D-glucoside => delphinidin 3,5-di-O-β-D-glucoside + UDP (EC 2.4.1.298; RXN-8228)
   enzyme: delphinidin 5-O-glucosyltrtansferase [Gentiana triflora], encoded by 5GT7 (B2NID7)
   enzyme: UDP-D-glucose:delphinidin-3-O-β-D-glucoside 5-O-glucosyltransferase, gene not recorded; inhibited by p-chloromercuribenzoate
   enzyme: delphinidin 3-O-glucoside 5-O-glucosyltransferase [Perilla frutescens], encoded by PF3R4
2. delphinidin 3,5-di-O-β-D-glucoside + (E)-caffeoyl-CoA => delphinidin 3-O-glucosyl-5-O-caffeoylglucoside + coenzyme A (EC 2.3.1.153; RXN-8233)
   enzyme: caffeoyl-CoA:delphinidin-3,5-diglucoside 5-O-glucoside-6-O-hydroxycinnamoyltransferase, gene not recorded (protein anthocyanin 5-(6'''-hydroxycinnamoyltransferase)); activated by Zn2+, Mn2+; inhibited by p-chloromercuribenzoate
   enzyme: caffeoyl-CoA:delphinidin-3,5-diglucoside 5-O-glucoside-6-O-hydroxycinnamoyltransferase [Gentiana triflora], encoded by pGAT4; located in cytosol
3. UDP-α-D-glucose + delphinidin 3-O-glucosyl-5-O-caffeoylglucoside => H+ + delphinidin 3-O-glucosyl-5-O-(caffeoylglucoside-3'-O-glucoside) + UDP (EC 2.4.1.298; RXN-8234)
   enzyme: UDP-D-glucose:delphinidin 3-O-glucosyl-5-O-caffeoylglucoside -O-β-D-glucosyltransferase, gene not recorded (protein anthocyanin 3'-glucosyltransferase); activated by Co2+, Al3+; inhibited by UDP (competitive)
   enzyme: UDP-D-glucose:delphinidin 3-O-glucosyl-5-O-caffeoylglucoside -O-beta-D-glucosyltransferase [Gentiana triflora], encoded by 3'GT
4. UDP-α-D-glucose + delphinidin 3,5-di-O-β-D-glucoside => H+ + delphinidin 3,3',5-tri-O-β-D-glucoside + UDP (EC 2.4.1.238; RXN-8231)
   enzyme: UDP-D-glucose:delphinidin-3,5-diglucoside -O-β-D-glucosyltransferase, gene not recorded (protein anthocyanin 3'-glucosyltransferase); activated by Al3+, Co2+; inhibited by UDP (competitive)
   enzyme: UDP-D-glucose:delphinidin-3,5-diglucoside -O-beta-D-glucosyltransferase [Gentiana triflora], encoded by 3'GT
   follows step 1
5. delphinidin 3,3',5-tri-O-β-D-glucoside + (E)-caffeoyl-CoA => delphinidin 3-O-glucosyl-5-O-(caffeoylglucoside-3'-O-glucoside) + coenzyme A (EC 2.3.1.-; RXN-8232)
   enzyme: caffeoyl-CoA:delphinidin-3,5,3'-triglucoside 5-O-glucoside-6-O-hydroxycinnamoyltransferase, gene not recorded (protein anthocyanin 5-(6'''-hydroxycinnamoyltransferase)); activated by Mn2+, Zn2+; inhibited by p-chloromercuribenzoate
   enzyme: caffeoyl-CoA:delphinidin-3,5,3'-triglucoside 5-O-glucoside-6-O-hydroxycinnamoyltransferase [Gentiana triflora], encoded by pGAT4; located in cytosol
6. delphinidin 3-O-glucosyl-5-O-(caffeoylglucoside-3'-O-glucoside) + (E)-caffeoyl-CoA => gentiodelphin + coenzyme A (EC 2.3.1.-; RXN-8235)
   enzyme: caffeoyl-CoA:3-O-glucosyl-5-O-(caffeoylglucoside-3'-O-glucoside) 3'-O-hydroxycinnamoyltransferase, gene not recorded (protein anthocyanin 5-(6'''-hydroxycinnamoyltransferase))
   enzyme: caffeoyl-CoA:3-O-glucosyl-5-O-(caffeoylglucoside-3'-O-glucoside) 3'-O-hydroxycinnamoyltransferase [Gentiana triflora], encoded by pGAT4; located in cytosol
   follows step 3

Genes (4): 5GT7, PF3R4, pGAT4, 3'GT
